MNXR206818: reaction in the MetaNetX namespace

Reaction: R-8-Hydroxywarfarin [side 1] = R-8-Hydroxywarfarin [side 2]
Mass and charge balanced. Transport between compartments.

The same reaction in each source database:
- VMH R_8OH_WARFte: R-8-Hydroxywarfarin [cytosol] => R-8-Hydroxywarfarin [extracellular]
- VMH R_8OH_WARFtepp: R-8-Hydroxywarfarin [cytosol] => R-8-Hydroxywarfarin [periplasm]
- VMH R_8OH_WARFtex: R-8-Hydroxywarfarin [extracellular] => R-8-Hydroxywarfarin [periplasm]
